Organism: Homo sapiens

Receptors in cell-cell communication lists:
1. CCR5 (C-C chemokine receptor type 5): listed by Baccin 2019 (via LIANA), CellCall (via LIANA), CellChatDB (via LIANA), CellChatDB v2, CellPhoneDB (via LIANA), CellPhoneDB v5, CellTalkDB, Cellinker (via LIANA), ConnectomeDB2025, Guide to Pharmacology (via LIANA), ICELLNET (via LIANA), ICELLNET v2, Kirouac 2010 (via LIANA), LIANA consensus, LRdb, NicheNet v1, NicheNet v2, OmniPath ligrecextra, Pavlicev 2017, Qiao 2014, Ramilowski 2015, connectomeDB2020, iTALK; CCL signalling; secreted signaling; KEGG: hsa04060; Signaling by Chemokines; ligand-receptor; Chemokine: CC; secreted ligand; literature supported; stimulation; cytokine; PMID 22633458, 10699158, 12964882, 16298345, 9790730, 12427015, 8663314, 9468473, 10477718, 10498628, 9334377, 23597562, 16467191, 20219869
2. ACKR2 (Atypical chemokine receptor 2): listed by CellChatDB (via LIANA), CellChatDB v2, CellPhoneDB (via LIANA), CellPhoneDB v5, CellTalkDB, Cellinker (via LIANA), ConnectomeDB2025, EMBRACE (via LIANA), ICELLNET (via LIANA), ICELLNET v2, LIANA consensus, LRdb, NicheNet v1, NicheNet v2, OmniPath ligrecextra, Pavlicev 2017, Ramilowski 2015, connectomeDB2020, iTALK; CCL signalling; secreted signaling; Signaling by Chemokines; ligand-receptor; Chemokine: CC; secreted ligand; inferred from the human pair; literature supported; cytokine; PMID 26740381, 24218476, 22633458, 10699158, 9405404, 29637711
3. CCR1 (C-C chemokine receptor type 1): listed by Baccin 2019 (via LIANA), CellCall (via LIANA), CellTalkDB, Cellinker (via LIANA), ConnectomeDB2025, Guide to Pharmacology (via LIANA), LIANA consensus, LRdb, NicheNet v1, NicheNet v2, OmniPath ligrecextra, Pavlicev 2017, Qiao 2014, Ramilowski 2015, Raredon 2019, connectomeDB2020, iTALK; secreted ligand; literature supported; inhibition; cytokine; CCL; PMID 10699158, 12381680, 8530354, 7594543, 7545673, 10910894
4. CCR8 (C-C chemokine receptor type 8): listed by Baccin 2019 (via LIANA), CellCall (via LIANA), CellPhoneDB (via LIANA), CellTalkDB, Cellinker (via LIANA), ConnectomeDB2025, EMBRACE (via LIANA), LIANA consensus, LRdb, NicheNet v1, NicheNet v2, OmniPath ligrecextra, Pavlicev 2017, Qiao 2014, Ramilowski 2015, connectomeDB2020, iTALK; secreted ligand; literature supported; stimulation; cytokine; PMID 10699158, 9521068
5. CCR3 (C-C chemokine receptor type 3): listed by Baccin 2019 (via LIANA), CellCall (via LIANA), CellTalkDB, Cellinker (via LIANA), ConnectomeDB2025, LIANA consensus, LRdb, NicheNet v1, NicheNet v2, OmniPath ligrecextra, Qiao 2014, Ramilowski 2015, connectomeDB2020, iTALK; secreted ligand; literature supported; predicted; stimulation; cytokine; PMID 7622448
6. CNR2 (Cannabinoid receptor 2): listed by CellPhoneDB (via LIANA), CellTalkDB, LIANA consensus; PMID 32103204
7. CXCR5 (C-X-C chemokine receptor type 5): listed by CellCall (via LIANA), NicheNet v1, Qiao 2014; predicted
8. CCBP2: listed by Pavlicev 2017, Qiao 2014
9. GPR152 (Probable G protein-coupled receptor 152): listed by CellPhoneDB (via LIANA), LIANA consensus
10. GPRC5D (G protein-coupled receptor family C group 5 member D): listed by CellPhoneDB (via LIANA), LIANA consensus
11. ACKR4 (Atypical chemokine receptor 4): listed by NicheNet v1; predicted
12. NA: listed by iTALK; cytokine
13. SLC7A1 (High affinity cationic amino acid transporter 1): listed by CellPhoneDB (via LIANA)

Ligand: CCL4
Protein name: C-C motif chemokine 4